GRB2: pathway-derived functional interactions
Reactome functional interaction network. Organism: Homo sapiens.

- GRB2 acts on [activation, catalysis, inhibition, same complex, shared input] PTPN11.
- GRB2 acts on [activation, catalysis] HRAS, KRAS, NRAS.
- GRB2 acts on [activation, same complex, shared input] PIK3CA, PIK3R1.
- GRB2 acts on [activation] AKT1, CDK4, CREB1, IKZF3, MAP2K1, MAP2K2, MTOR, PRKCD, PRKCZ, PRKD1, RRAS, SGMS1, SMPD1, UGCG.
- GRB2 acts on [catalysis, inhibition, same complex, same reaction, shared input] SHC1.
- GRB2 acts on [catalysis, same complex, shared input] CDC42, RAC1, RAP1A, RAP1B, RPS27A, SRC, UBA52, UBB, UBC.
- GRB2 acts on [catalysis] PAG1, PXN.
- GRB2 acts on and is acted on by [activation, catalysis, same complex, same reaction, shared input] LAT.
- GRB2 acts on and is acted on by [activation, catalysis, same complex, shared input] BLNK, CD79A, CD79B, MAPK3, SYK.
- GRB2 acts on and is acted on by [activation, catalysis] CSK.
- GRB2 acts on and is acted on by [activation, same complex, shared input] JAK2, MAPK1.
- GRB2 acts on and is acted on by [catalysis, same complex, same reaction, shared input] BTK, LCP2, PLCG1, SOS1, VAV1.
- GRB2 acts on and is acted on by [catalysis, same complex, shared input] GRAP2, IGHD, IGHM, IGHV, IGHV1-2, IGHV1-46, IGHV1-69, IGHV2-5, IGHV2-70, IGHV3-11, IGHV3-13, IGHV3-23, IGHV3-30, IGHV3-33, IGHV3-48, IGHV3-53, IGHV3-7, IGHV3-9, IGHV4-34, IGHV4-39, IGHV4-59, IGHV7-81, IGKC, IGKV1-12, IGKV1-16, IGKV1-17, IGKV1-33, IGKV1-39, IGKV1-5, IGKV1D-12, IGKV1D-16, IGKV2-29, IGKV2-30, IGKV2D-28, IGKV2D-30, IGKV2D-40, IGKV3-11, IGKV3-15, IGKV3-20, IGKV3D-20, IGKV4-1, IGKV5-2, IGLC1, IGLC2, IGLC3, IGLC6, IGLC7, IGLV, IGLV1-40, IGLV1-44, IGLV1-47, IGLV1-51, IGLV2-11, IGLV2-14, IGLV2-23, IGLV2-8, IGLV3-1, IGLV3-19, IGLV3-21, IGLV3-25, IGLV3-27, IGLV6-57, IGLV7-43, ITK, NCK1, PLCG2, SH3KBP1, TEC, VAV2, VAV3.
- GRB2 acts on and is inhibited (-) by [activation, inhibition, same complex, shared input] GAB2, INPP5D, RASA1, SPRY2.
- GRB2 acts on and is inhibited (-) by [activation, inhibition] DOK1, DOK2, GRB10, SPRY1, SPRY4.
- GRB2 inhibits (-) and is acted on by [activation, inhibition, same complex, same reaction, shared input] EGF, EGFR.
- GRB2 inhibits (-) and is acted on by [activation, inhibition, same complex, shared input] STAT3.
- GRB2 inhibits (-) and is acted on by [activation, inhibition] FOXO1.
- GRB2 is acted on by [activation, catalysis, same complex, shared input] LYN.
- GRB2 is acted on by [activation, catalysis] IGHE.
- GRB2 is acted on by [activation, same complex, same reaction, shared input] BDNF, EPO.
- GRB2 is acted on by [activation, same complex, shared input] CD28, CD80, CSF2RB, EPOR, EPS15, ERBB4, FRS2, HBEGF, HCK, HGS, IL2, IL2RB, IL2RG, IL3, IL3RA, IRS1, JAK1, KIT, KITLG, NGF, NGFR, NTF3, NTF4, NTRK2, PDGFRA.
- GRB2 is acted on by [activation, same complex] ITGB1.
- GRB2 is acted on by [activation, same reaction] FLT4, VEGFC, VEGFD.
- GRB2 is acted on by [activation] AGTR2, BASH, BCR/ABL FUSION, C-ERBB-3, CHMP3, CTF1, DLG4, FCER1A, FCER1G, FCERI, GNAI1, GNGT1, HER2, IGF-I, IL1RAP, IL1RL1, IL33, IL6, IL6R, IL6ST, IRAK1, IRAK4, KDR, LIF, LMO4, LRPPRC, MPL, MS4A2, MYD88, PTEN, PTPN2, RAB4A, RHOA, RPS6KB1, S1PR1, TFF1, TFF2, TFF3, THPO, TRAF6, TSG101, VEGF, VEGFA, VEGFR1, YWHAH, ZFYVE28.
- GRB2 is acted on by [catalysis, same complex, shared input] FYN, LCK, PTK2.
- GRB2 is acted on by [catalysis] B2M, HLA-E, KLRC2, KLRD1, KLRK1, PTPN3, TREM2, TYROBP, V1-11, V1-13, V1-16, V1-20, V1-3, V1-5, V1-7, V1-9, V2-11, V2-15, V2-17, V2-19, V2-8, V3-2, V3-3, V3-4, V4-1, V4-2, V4-6, V5-1, V5-4, V5-6.
- GRB2 is functionally linked, without direction, to [activation, inhibition, same complex, shared input] INS.
- GRB2 is functionally linked, without direction, to [same complex, same reaction, shared input] GAB1, IRS2, LAT2.
- GRB2 is functionally linked, without direction, to [same complex, shared input] AAK1, ACTB, ACTG1, ACTR2, ACTR3, ALK, ALKAL1, ALKAL2, AMPH, ANGPT1, AP2A1, AP2A2, AP2B1, AP2M1, AP2S1, APBB1IP, AREG, ARF6, ARHGEF7, ARPC1A, ARPC1B, ARPC2, ARPC3, ARPC4, ARPC5, ARTN, ATIC, BCR, BIN1, BTC, BTLA, CBL, CD19, CD47, CD86, CDC37, CLTA, CLTB, CLTC, CLTCL1, CRK, CRKL, CSF1, CSF1R, CSF2, CSF2RA, CSF3, CSF3R, CTTN, DNAJC6, DNM2, EFNA1, EFNB1, EFNB2, EFNB3, ELE1-RET, EPGN, EPHA2, EPHB1, EPN1, EPN2, EPS15L1, ERBB2, ERBB3, EREG, ERLIN2, ESR1, ETV6, FCHO1, FCHO2, FGA, FGB, FGF1, FGF10, FGF16, FGF17, FGF18, FGF19, FGF2, FGF20, FGF22, FGF23, FGF3, FGF4, FGF5, FGF6, FGF7, FGF8, FGF9, FGFR1, FGFR2, FGFR3, FGFR4, FGG, FLT3, FLT3LG, FN1, FNBP1, FNBP1L, FRS3, GAB3, GAK, GAPVD1, GDNF, GFRA1, GFRA2, GFRA3, GFRA4, GGA3, GOLGB1, HIP1, HIP1R, HSP90AA1, HSPA8, IGF1, IGF1R, IL15, IL15RA, IL2RA, IL34, IL4, IL4R, IL5, IL5RA, INPPL1, ITGA2B, ITGB3, ITSN1, JAK3, KIRREL1, KL, KLB, LTK, NCAM1, NECAP1, NPHS1, NPHS2, NPM1, NRG1, NRG2, NRG4, NRTN, NTRK3, OCRL, PACSIN2, PAK1, PAK2, PDGFA, PDGFB, PDGFRB.
- GRB2 is functionally linked, without direction, to [same complex, shared input] PELP1, PIK3C2A, PIK3CB, PIK3CD, PIK3R2, PPP2CA, PPP2CB, PPP2R1A, PSPN, PTPN1, PTPN6, PTPRA, RAB5A, RACK1, RAPGEF1, REPS1, RET, RHOU, SDC2, SGIP1, SH3GL2, SHANK3, SHC2, SHC3, SIRPA, SNX9, SOCS1, SPTA1, SPTAN1, SPTB, SPTBN1, SPTBN2, SPTBN4, SPTBN5, STAM, STAM2, STAT1, SYNJ1, SYNJ2, TEK, TFG, TGFA, THOC5, TLN1, TNFRSF14, TRIP10, TYK2, VWF, WAS, WASL, WIPF1, WIPF2, WIPF3, YES1.
- GRB2 is functionally linked, without direction, to [same complex] DOCK4, REPS2, SSH1, STAT5A, STAT5B, TNK2.
- GRB2 is functionally linked, without direction, to [same reaction] RAF1, SOCS3.
- GRB2 is functionally linked, without direction, to [shared input] CDC25A, ITGA6, ITGB4, PAK4.
- GRB2 is inhibited by (-) [inhibition, same complex, shared input] HGF, INSR, MET.
- GRB2 is inhibited by (-) [inhibition] MUC20, PTPRK.